Mycocyclosin
KEGG compound C20517

Properties:
Formula: C18H16N2O4
Exact mass: 324.1110
Mol weight: 324.33

Reactions:
Cyclo(L-tyrosyl-L-tyrosyl) + 2 Reduced ferredoxin + 2 H+ + Oxygen <=> Mycocyclosin + 2 Oxidized ferredoxin + 2 H2O (R10323, EC 1.14.19.70, 1.14.21.9)

Cross-references:
PubChem: 172232266
